# ZNFX1 (zinc finger NFX1-type containing 1)

Organism: Homo sapiens
Source: CollecTRI2
Regulator class: DNA-binding transcription factor
Content: signed links from curated resources and from text mining of abstracts (ExTRI2); counts in brackets are statements of an increase or a decrease

Activated targets (3):
- IFNA1 (interferon alpha 1): ExTRI2; PMID 31685995
- MAVS (mitochondrial antiviral signaling protein): ExTRI2; PMID 31685995
- PRKAA2 (protein kinase AMP-activated catalytic subunit alpha 2): ExTRI2; PMID 38016036

Targets with no sign in the literature, given a positive sign by the database's default rules (1):
- ZFAS1 (ZNFX1 antisense RNA 1): ExTRI2; PMID 36892175
